# Oxprenolol (INN)
KEGG drug D08318
Also called: Oxprenolol (TN)

[Properties]
Formula: C15H23NO3
Exact mass: 265.1678
Mol weight: 265.348

[Efficacy]
Antiarrhythmic, Vasodilator, beta-Adrenergic receptor antagonist

[Targets]
ADRB

[Pathways of the targets]
Neuroactive ligand-receptor interaction (hsa04080)
Adrenergic signaling in cardiomyocytes (hsa04261)

[Interactions]
Drug interaction

[Class]
Cardiovascular agent
DG01653  Antiarrhythmics
DG01806  Class II antiarrhythmic agent
DG01466  Adrenergic receptor antagonist
DG01464  beta-Adrenergic receptor antagonist
DG01461  beta1-Adrenergic receptor antagonist
DG01462  beta2-Adrenergic receptor antagonist
DG01463  beta3-Adrenergic receptor antagonist

[Classification]
Anatomical Therapeutic Chemical (ATC) classification > C CARDIOVASCULAR SYSTEM > C07 BETA BLOCKING AGENTS > C07A BETA BLOCKING AGENTS > C07AA Beta blocking agents, non-selective > C07AA02 Oxprenolol
Target-based classification of drugs > G Protein-coupled receptors > Rhodopsin family > Adrenaline > ADRB

[Comment]
Propranolol derivative
ATC code: C07AA02
Chemical structure group: DG00304

[Cross-references]
CAS: 6452-71-7
PubChem: 96025005
ChEMBL: CHEMBL546
DrugBank: DB01580
LigandBox: D08318
NIKKAJI: J8.410G
